RHEA:52356: pregnenolone + 3'-phosphoadenylyl sulfate = pregnenolone sulfate + adenosine 3',5'-bisphosphate + H(+)

Left side:
- pregnenolone: CHEBI:16581; formula C21H32O2, charge 0; SMILES CC(=O)[C@H]1CC[C@H]2[C@@H]3CC=C4C[C@@H](O)CC[C@]4(C)[C@H]3CC[C@]12C
- 3'-phosphoadenylyl sulfate [3'-phosphonato-5'-adenylyl sulfate(4−)]: CHEBI:58339; formula C10H11N5O13P2S, charge -4; SMILES Nc1ncnc2c1ncn2[C@@H]1O[C@H](COP(=O)([O-])OS(=O)(=O)[O-])[C@@H](OP(=O)([O-])[O-])[C@H]1O
Right side:
- pregnenolone sulfate [pregnenolone sulfate(1−)]: CHEBI:133000; formula C21H31O5S, charge -1; SMILES CC(=O)[C@H]1CC[C@H]2[C@@H]3CC=C4C[C@@H](OS(=O)(=O)[O-])CC[C@]4(C)[C@H]3CC[C@]12C
- adenosine 3',5'-bisphosphate [adenosine 3',5'-bismonophosphate(4−)]: CHEBI:58343; formula C10H11N5O10P2, charge -4; SMILES Nc1ncnc2c1ncn2[C@@H]1O[C@H](COP(=O)([O-])[O-])[C@@H](OP(=O)([O-])[O-])[C@H]1O
- H(+) [hydron]: CHEBI:15378; formula H, charge 1; SMILES [H+]
Reaction SMILES (left to right): [H][C@@]12C/C=C3/C[C@@H](O)CC[C@]3(C)[C@@]1([H])CC[C@]1(C)[C@@H](C(C)=O)CC[C@@]21[H].NC1=NC=NC2=C1N=CN2[C@@H]1O[C@H](COP(=O)([O-])OS(=O)(=O)[O-])[C@@H](OP(=O)([O-])[O-])[C@H]1O>>[H][C@@]12C/C=C3/C[C@@H](OS(=O)(=O)[O-])CC[C@]3(C)[C@@]1([H])CC[C@]1(C)[C@@H](C(C)=O)CC[C@@]21[H].NC1=NC=NC2=C1N=CN2[C@@H]1O[C@H](COP(=O)([O-])[O-])[C@@H](OP(=O)([O-])[O-])[C@H]1O.[H+]
Status: approved, chemically balanced.
Cross-references: Reactome R-HSA-176517.3

Enzymes curated in Swiss-Prot (7 proteins, 4 organisms):
- Homo sapiens (Human): SULT2B1, Sulfotransferase 2B1 (O00204; physiological direction left-to-right; experimental; PMID:12145317, PMID:12923182, PMID:21855633); SULT2A1, Sulfotransferase 2A1 (Q06520; physiological direction left-to-right; experimental; PMID:29671343)
- Mus musculus (Mouse): Sult2b1, Sulfotransferase 2B1 (O35400; experimental; PMID:12639899); Sult2a1, Sulfotransferase 2A1 (P52843; physiological direction left-to-right; experimental; PMID:12639899)
- Rattus norvegicus (Rat): Sult2a1, Sulfotransferase 2A1 (P15709; physiological direction left-to-right; by similarity); Sult2b1, Sulfotransferase 2B1 (Q29YR5; experimental; PMID:16368200)
- Macaca fascicularis (Crab-eating macaque) (Cynomolgus monkey): SULT2A1, Sulfotransferase 2A1 (P52842; physiological direction left-to-right; by similarity)

Literature: PMID:12145317
